Reaction: S-Adenosyl-L-methionine + 2-Demethylmenaquinone <-> S-Adenosyl-L-homocysteine + Menaquinone (SABIO-RK)